Reaction: H2O + trans-Dec-2-enoyl-CoA <-> (3R)-Hydroxydecanoyl-CoA (SABIO-RK)

Homo sapiens: 3alpha,7alpha,12alpha-trihydroxy-5beta-cholest-24-enoyl-CoA hydratase (EC 4.2.1.107), HSD17B4 (P51659). Source: Human peroxisomal multifunctional enzyme type 2. Site-directed mutagenesis studies show the importance of two protic residues for 2-enoyl-CoA hydratase 2 activity (PMID 10671535).
  H2O + trans-Dec-2-enoyl-CoA => (3R)-Hydroxydecanoyl-CoA; recombinant; pH 5, 22 °C; Km(trans-Dec-2-enoyl-CoA) 8.9e-06 ± 2e-06 M, kcat 105 ± 11 s^-1, kcat/Km(trans-Dec-2-enoyl-CoA) 1.2e+07 M^-1 s^-1, concentration(unknown compound) 1e-05 to 3e-05 mg/ml, concentration(trans-Dec-2-enoyl-CoA) 4e-06 to 6e-05 M
  H2O + trans-Dec-2-enoyl-CoA => (3R)-Hydroxydecanoyl-CoA; recombinant; pH 8, 22 °C; Km(trans-Dec-2-enoyl-CoA) 8.1e-06 ± 1e-06 M, kcat 196 ± 7 s^-1, concentration(trans-Dec-2-enoyl-CoA) 4e-06 to 6e-05 M, concentration(unknown compound) 1e-05 to 3e-05 mg/ml, kcat/Km(trans-Dec-2-enoyl-CoA) 2.4e+07 M^-1 s^-1
  H2O + trans-Dec-2-enoyl-CoA => (3R)-Hydroxydecanoyl-CoA
  trans-Dec-2-enoyl-CoA + H2O => (3R)-Hydroxydecanoyl-CoA
Homo sapiens: enoyl-CoA hydratase 2 (EC 4.2.1.119), HSD17B4 (P51659). Source: Purification and properties of human D-3-hydroxyacyl-CoA dehydratase: medium-chain enoyl-CoA hydratase is D-3-hydroxyacyl-CoA dehydratase (PMID 8902629).
  trans-Dec-2-enoyl-CoA + H2O => (3R)-Hydroxydecanoyl-CoA; tissue liver; rate law Michaelis-Menten; pH 7.5, 30 °C; concentration(trans-Dec-2-enoyl-CoA) 0 to 0.0001 M, Km(trans-Dec-2-enoyl-CoA) 1.2e-05 M, Vmax 0.006067 mol s^-1 g^-1
  H2O + trans-Dec-2-enoyl-CoA => (3R)-Hydroxydecanoyl-CoA; tissue liver; rate law Michaelis-Menten; pH 7.5, 30 °C; Km(trans-Dec-2-enoyl-CoA) 9e-06 M, concentration(trans-Dec-2-enoyl-CoA) 0 to 0.0001 M, Vmax 0.003283 mol s^-1 g^-1
Mus musculus: palmitoyl-CoA hydrolase (EC 3.1.2.2), Acot1 (O55137). Source: The peroxisome proliferator-induced cytosolic type I acyl-CoA thioesterase (CTE-I) is a serine-histidine-aspartic acid alpha /beta hydrolase (PMID 11694534).
  H2O + trans-Dec-2-enoyl-CoA => (3R)-Hydroxydecanoyl-CoA; tissue liver; specific enz. activity 1.833e-07 mol s^-1 g^-1, concentration(trans-Dec-2-enoyl-CoA) 0.01 M